NFKB1 p105/p50 regulation of gene expression in cancer
NFKB1 and Cancer: Friend or Foe?. Julia Concetti, et al. Cells. 2018 Sep;7(9):133. PMC6162711, F2

NFKB1 p105/p50 regulation of gene expression in cancer. Following inflammatory stimulation, IKK functions as the key activator of the NFKB1 signalling pathway. Phosphorylation and ubiquitination of IκB releases p50:p65 dimers which can drive the transcription of tumour-promoting inflammatory genes and anti-apoptotic and proliferative genes. p50 phosphorylation at the S329 site impairs p50:p65 dimer binding to DNA, decreasing Bcl-xL expression leading to increased apoptosis, hindering cancer progression. p105 phosphorylation and ubiquitination leads to its processing by the 26S proteasome, releasing p50 homodimers. The p50:p50:HDAC1 complex represses tumour-promoting inflammatory gene expression thus acting as a tumour-suppressor complex, while p50 homodimers in complex with Bcl-3 or BAG-1 can drive proliferation. In macrophages, aberrant p50 homodimer repression of CXCL10 and IL-12 leads to impaired M1 polarisation. Whilst p50:p50 repression of pro-inflammatory and proliferative mediators can also promote tumour suppression.

Possible Homo sapiens genes, matched automatically to the figure's text: HDAC1, VEGFA, S100A9, GADD45B, CXCL1, CXCL2, IL16, TRAF1, EGFR, CXCL10
Possible Mus musculus genes, matched automatically to the figure's text: Hdac1, Vegfa, S100a9, Gadd45b, Cxcl1, Il1b, Cxcl2, Il16, Traf1, Egfr, Cxcl10
